One lipid class (a kind of Sphingomyelin), from SwissLipids.
SMILES: CCCCCCCCCCCCCCCC[C@@H](O)[C@@H](O)[C@H](COP([O-])(=O)OCC[N+](C)(C)C)NC([*])=O

The entry described above is Sphingomyelin (t20:0).